Pathway: glycolysis
Organism: Prochlorococcus marinus (strain MIT 9312)

Class: Carbohydrate degradation

Sub-pathway: D-glyceraldehyde 3-phosphate and glycerone phosphate from D-glucose
Step 2 of 4: Glucose-6-phosphate isomerase, gene pgi (PMT9312_0910), UniProt Q31AX5, EC 5.3.1.9
  alpha-D-glucose 6-phosphate = beta-D-fructose 6-phosphate [RHEA:11816]
  Location: Cytoplasm
  Function: Catalyzes the reversible isomerization of glucose-6-phosphate to fructose-6-phosphate.
  Evidence for the pathway: by sequence model

Sub-pathway: D-glyceraldehyde 3-phosphate from glycerone phosphate
Step 1 of 1: Triosephosphate isomerase, gene tpiA (PMT9312_0971), UniProt Q31AR4, EC 5.3.1.1
  D-glyceraldehyde 3-phosphate = dihydroxyacetone phosphate [RHEA:18585]
  Location: Cytoplasm
  Evidence for the pathway: by sequence model

Sub-pathway: pyruvate from D-glyceraldehyde 3-phosphate
Step 2 of 5: Phosphoglycerate kinase, gene pgk (PMT9312_0197), UniProt Q31CY6, EC 2.7.2.3
  (2R)-3-phosphoglycerate + ATP = (2R)-3-phospho-glyceroyl phosphate + ADP [RHEA:14801]
  Location: Cytoplasm
  Evidence for the pathway: by sequence model
Step 4 of 5: Enolase, gene eno (PMT9312_0210), UniProt Q31CX3, EC 4.2.1.11
  (2R)-2-phosphoglycerate = phosphoenolpyruvate + H2O [RHEA:10164]
  Cofactors: Mg(2+)
  Location: Cytoplasm. Secreted. Cell surface
  Function: Catalyzes the reversible conversion of 2-phosphoglycerate (2-PG) into phosphoenolpyruvate (PEP). It is essential for the degradation of carbohydrates via glycolysis.
  Evidence for the pathway: by sequence model
